Organism: Homo sapiens

Regulation collected from pathway and interaction resources:
1. AR (Androgen receptor) regulates transcription of [this gene product] [HTRIdb; PMID 20610535]
2. E2F4 (Transcription factor E2F4) regulates transcription of [this gene product] [HTRIdb; PMID 17531812]
3. FOXO1 (Forkhead box protein O1) induces transcription of [this gene product] [HOCOMOCO, TFactS, DoRothEA confidence A; PMID 12351634]
4. Transcription factors without a cited paper, each regulates transcription of [this gene product]: E2F1 [PAZAR, RegNetwork, TRED, DoRothEA confidence A]

Intercellular roles and location: intracellular, transmembrane

Target: TMEM47
Identifier: Q9BQJ4
Protein name: Transmembrane protein 47